Reaction: 7H-purine (MNXM1102325) + beta-D-ribofuranose (MNXM3548) = nebularine (MNXM733458) + H2O (WATER)
Mass and charge balanced.

The same reaction in each source database:
- ModelSEED: H2O + Nebularine = Purine + beta-D-Ribofuranose

Names: N-D-ribosylpurine ribohydrolase; R02341; purine nucleosidase
EC numbers: 3.2.2.1 (purine nucleosidase)
Source identifiers: ModelSEED rxn15319
MetaNetX MNXR173289
